Caption: Mechanistic pathway catalyzed by Cu–Pybox complex.
Paper: Recent advances on the transition-metal-catalyzed synthesis of imidazopyridines: an updated coverage. Gagandeep Kour Reen, et al. Beilstein J Org Chem. 2019;15:1612-1704. PMC6664406, Scheme 55
Pathway figure: Mechanistic pathway catalyzed by Cu–Pybox complex
